Reaction class: C1b-C2a:O1a-*:C1c-C2c; C1c-C2c:*-*:C1b+C6a+N1a-C2a+C6a+N1a
KEGG reaction class RC00331 (atom-type changes at the reaction centre, the different atoms and the matched atoms)

[Substrate-product pairs]
- L-Serine / Dehydroalanine

[Reactions]
- L-Serine <=> Dehydroalanine + H2O (R00590)

[Pathways]
- Cysteine and methionine metabolism (rn00270)
- Metabolic pathways (rn01100)

[Orthologs]
- L-serine dehydratase [EC:4.3.1.17] (K01752)
- L-serine/L-threonine ammonia-lyase [EC:4.3.1.17 4.3.1.19] (K17989)
